Csk: innate immunity interactions
Curated in InnateDB. Organism: Mus musculus.

Crebbp physically associates with Csk (physical association). anti bait coimmunoprecipitation, mast cell, bone marrow, PMID 22564682
Tnfsf4 physically associates with Csk (physical association). anti bait coimmunoprecipitation, mast cell, bone marrow, PMID 22564682